Pulcherriminic acid (cpd31158) in ModelSEED biochemistry

formula C12H19N2O4, charge -1, mass 256.1423; SMILES CC(C)Cc1c([O-])[n+](=O)c(CC(C)C)c([O-])n1O; InChIKey FOAJNGPUZICBJQ-UHFFFAOYSA-M

Synonyms: 2,5-Dihydroxy-3,6-bis(2-methylpropyl)pyrazine bis-N-oxide; 3,6-diisobutylpyrazine-2,5-diolate 1,4-dioxide; pulcherriminate; pulcherriminic acid(2-)

KEGG C20515; MetaCyc CPD-15211; ChEBI 77663

Formed in:
- 3 O2 + 5 H+ + 6 Reducedferredoxin + Cyclo(L-leucyl-L-leucyl) <=> 4 H2O + 6 Oxidizedferredoxin + Pulcherriminic acid (rxn40154, EC 1.14.15.13)
- 3 O2 + 5 H+ + 6 Reduced-ferredoxins + Cyclo(L-leucyl-L-leucyl) <=> 4 H2O + 6 Oxidized-ferredoxins + Pulcherriminic acid (rxn41064, EC 1.14.15.13)
- 3 O2 + 4 H+ + Cyclo(L-leucyl-L-leucyl) + 6 reduced [2Fe-2S]-[ferredoxin] <=> 4 H2O + Pulcherriminic acid + 6 oxidized [2Fe-2S]-[ferredoxin] (rxn50405)
Consumed in:
- 2 Fe+3 + Pulcherriminic acid <=> H+ + pulcherrimin (rxn47438)